Decrease, Circulating ecdysis triggering hormone leads to Decrease, Circulating crustacean cardioactive peptide
Key event relationship 1346, AOP-Wiki
Upstream event: Decrease, Circulating ecdysis triggering hormone
Downstream event: Decrease, Circulating crustacean cardioactive peptide

Part of:
- Ecdysone receptor agonism leading to mortality via suppression of Ftz-f1 (AOP 4)
- Ecdysone receptor hyperactivation leading to mortality via mis-timed activation of nuclear receptor cascade (AOP 342)
- Ecdysone receptor antagonism leading to mortality via mis-timed ecdysone receptor-responsive nuclear receptor cascade (AOP 343)